RFESD (Homo sapiens): relations recorded in Comparative Toxicogenomics Database
This database curates links between chemicals and genes. Its gene-to-gene pairs are inferred by rule, often only because both genes are linked to the same chemical, so the cited papers may not show a direct effect.

RFESD has its expression controlled by INS [PMID 28628672].
RFESD is affected by 2-palmitoylglycerol [PMID 37199045]; 3-isobutyl-1-methyl-7H-xanthine [PMID 28628672]; 5-aza-2'-deoxycytidine [PMID 23300844]; all-trans-retinoic acid [PMID 33167477]; benzo[a]pyrene [PMID 27901495]; bisphenol F [PMID 28628672]; cisplatin [PMID 23300844]; clothianidin [PMID 31626844]; cyclosporin A [PMID 27989131]; dexamethasone [PMID 28628672]; ethyl methanesulfonate [PMID 23649840]; indometacin [PMID 28628672]; methyl methanesulfonate [PMID 23649840]; paracetamol [PMID 29067470, 33387578]; perfluorooctane-1-sulfonic acid [PMID 25812627]; perfluorooctanoic acid [PMID 25812627]; sunitinib [PMID 31533062]; trichostatin A [PMID 24935251]; urethane [PMID 28818685]; valproic acid [PMID 24935251, 28001369, 29154799]; vorinostat [PMID 27188386].